Ligand: [125I]NPW-23 (human)
Type: peptide

Targets:
1. NPBW1 receptor [NPBWR1] (agonist; pKd 9.4; human; PMID 15261118)
2. NPBW1 receptor [Npbwr1] (agonist, full agonist; pKd 9.4; rat; PMID 15261118)
3. NPBW2 receptor [NPBWR2] (agonist; pKd 7.7; human; PMID 12130646)